Organism: Arabidopsis thaliana
Source: AraCyc 15.0

Steps:
1. propane-1,3-diamine + H2O + oxygen => 3-aminopropanal + ammonium + hydrogen peroxide (EC 1.4.3.22)
   no enzyme is linked to this step in the database
2. 3-aminopropanal + NAD(P)+ + H2O => β-alanine + NAD(P)H + 2 H+ (EC 1.2.1)
   no enzyme is linked to this step in the database

The pathway described above is: β-alanine biosynthesis I

Identifier: PWY-3981
Synonyms: β-alanine biosynthesis from polyamines
Pathway class: β Alanine Biosynthesis
Linked pathways: spermine -> spermine biosynthesis; spermidine -> spermidine biosynthesis I; β-alanine -> phosphopantothenate biosynthesis I
Evidence: experimental

Summary:
General Background

β-Alanine is a central component of pantothenate biosynthesis. In bacteria the synthesis of β-alanine occurs through the decarboxylation of L-aspartate (see β-alanine biosynthesis III). This route of biosynthesis however appears to be unique to prokaryotes and absent in eukaryotes. In several plants species as well as yeast β-alanine was shown to be derived from the degradation of polyamines such as spermine and spermidine. Radiotracer experiments in Zea mays showed that maize shoots can convert spermidine and spermine to β-alanine and its biosynthesis intermediate 1,3-diaminopropane. Similarly fruit pericarp discs of tomato (Solanum lycopersicum) were shown to catabolize radiolabeled spermidine to putrescine and β-alanine.
